Organism: Homo sapiens
Modification: dephosphorylation

Substrates and sites (the sources may list a subunit or partner of the modifying enzyme):
1. AKT1: Thr308 [HPRD, SIGNOR; PMID 12637511, 15367694, 18042541, 18160256]
2. AR: Ser83 [SIGNOR; PMID 27858941]
3. DCK: Ser74 [SIGNOR; PMID 24462681]
4. GSK3B: Ser9 [SIGNOR; PMID 20080667]
5. MAP3K5: Ser966 [SIGNOR; PMID 27858941]
6. MASTL: Thr194 [SIGNOR; PMID 24391510]
7. PPME1: Ser15 [SIGNOR; PMID 24841198]
8. RAF1: Ser259 [SIGNOR; PMID 16239230]

Enzyme: PPP2R1A
Protein name: Serine/threonine-protein phosphatase 2A 65 kDa regulatory subunit A alpha isoform